Amide group addition: reactions of human microbiome metabolites

Source: MiMeDB, the Microbial Metabolites Database

Reactions (main precursor => main product)
L-Glutamine => L-Glutamic acid; enzyme: Aspartyl/glutamyl-tRNA(Asn/Gln) amidotransferase subunit C; found in 1045 microbes, among them Methanosaeta thermophila, Methanococcus maripaludis, Metallosphaera sedula, Methanobrevibacter smithii, Methanococcus vannielii, Methanococcus aeolicus, Methanoregula boonei, Halobacterium salinarum, Sulfolobus islandicus, Methanothermobacter thermautotrophicus, Archaeoglobus fulgidus, Methanocella arvoryzae, Methanococcoides burtonii, Haloquadratum walsbyi, Methanospirillum hungatei, Methanosphaera stadtmanae, Natronomonas pharaonis, Methanosarcina barkeri, Sulfolobus acidocaldarius, Methanocaldococcus jannaschii, Haloarcula marismortui, Methanosarcina mazei, Methanosarcina acetivorans, Methanopyrus kandleri, Sulfolobus tokodaii, Sulfolobus solfataricus, Aeropyrum pernix, Listeria welshimeri, Arthrobacter sp. FB24, Burkholderia cenocepacia, Magnetococcus marinus, Acidothermus cellulolyticus, Mycobacterium ulcerans, Clostridium novyi, Francisella tularensis, Mycobacterium avium, Mycobacterium smegmatis, Bacillus thuringiensis, Campylobacter fetus, Bifidobacterium adolescentis, Pelobacter carbinolicus, Candidatus Ruthia magnifica, Paracoccus denitrificans, Chlorobium phaeobacteroides, Azoarcus sp. BH72, Mycobacterium bovis, Neisseria meningitidis, Borrelia turicatae, Arthrobacter aurescens, Nocardioides sp. JS614, Mycobacterium vanbaalenii, Acidovorax citrulli, Marinobacter nauticus, Mycobacterium sp. KMS, bacilliformis, Burkholderia mallei, Desulfovibrio vulgaris, Polaromonas naphthalenivorans, Campylobacter jejuni, Halorhodospira halophila, Prochlorococcus marinus, Streptococcus pyogenes, Lactococcus lactis, Methylibium petroleiphilum, Streptococcus salivarius, Clostridium thermocellum, Burkholderia pseudomallei, Rhodobacter sphaeroides, Mycobacterium sp. JLS, Herminiimonas arsenicoxydans, thermodenitrificans, Burkholderia vietnamiensis, Corynebacterium glutamicum, Chlorobium phaeovibrioides, Polynucleobacter necessarius, Stutzerimonas stutzeri, Streptococcus suis, Salinispora tropica, Caldicellulosiruptor saccharolyticus, mendocina, Bradyrhizobium sp. ORS278, Orientia tsutsugamushi, Clavibacter michiganensis, Candidatus Vesicomyosocius okutanii, Pelotomaculum thermopropionicum, Bradyrhizobium sp. BTAi1, Dichelobacter nodosus, Dehalococcoides sp. BAV1, Acidiphilium cryptum, Geobacter uraniireducens, Synechococcus sp. WH 7803, Synechococcus sp. RCC307, Clostridium botulinum, Legionella pneumophila, Thermotoga petrophila, Staphylococcus aureus, Mycoplasma agalactiae, Clostridium kluyveri, Mycobacterium tuberculosis; source RHEA
L-Glutamine => L-Glutamic acid; enzyme: Aspartyl/glutamyl-tRNA(Asn/Gln) amidotransferase subunit C; found in 1779 microbes, among them Methanosaeta thermophila, Cenarchaeum symbiosum, Pyrobaculum islandicum, Thermofilum pendens, Pyrobaculum calidifontis, Methanococcus maripaludis, Pyrobaculum arsenaticum, Metallosphaera sedula, Methanobrevibacter smithii, Methanococcus vannielii, Methanococcus aeolicus, Methanoregula boonei, Caldivirga maquilingensis, Halobacterium salinarum, Thermoproteus neutrophilus, Desulfurococcus kamchatkensis, Sulfolobus islandicus, Thermococcus gammatolerans, Thermococcus sibiricus, Methanothermobacter thermautotrophicus, Archaeoglobus fulgidus, Pyrococcus horikoshii, Nanoarchaeum equitans, Methanocella arvoryzae, Methanococcoides burtonii, Haloquadratum walsbyi, Methanospirillum hungatei, Methanosphaera stadtmanae, Natronomonas pharaonis, Methanosarcina barkeri, Sulfolobus acidocaldarius, Methanocaldococcus jannaschii, Thermococcus kodakarensis, Haloarcula marismortui, Methanosarcina mazei, Methanosarcina acetivorans, Methanopyrus kandleri, Pyrococcus furiosus, Pyrobaculum aerophilum, Sulfolobus tokodaii, Thermoplasma volcanium, Sulfolobus solfataricus, Thermoplasma acidophilum, Pyrococcus abyssi, Aeropyrum pernix, Listeria welshimeri, Arthrobacter sp. FB24, Burkholderia cenocepacia, Magnetococcus marinus, Syntrophobacter fumaroxidans, Acidothermus cellulolyticus, Mycobacterium ulcerans, Clostridium novyi, Francisella tularensis, Mycobacterium avium, Mycobacterium smegmatis, Bacillus thuringiensis, Campylobacter fetus, Bifidobacterium adolescentis, Pelobacter carbinolicus; source RHEA